Reaction: Undecaprenyl phosphate + UDP-N-acetylmuramoyl-L-alanyl-D-glutamyl-L-lysine <-> UMP + Undecaprenyl-diphospho-N-acetylmuramoyl-L-alanyl-D-glutamyl-L-lysine (SABIO-RK)
MetaNetX Reaction: MNXR133893

Staphylococcus aureus: phospho-N-acetylmuramoyl-pentapeptide-transferase (EC 2.7.8.13), mraY (Q5HGP9). Source: On the specificity of phospho-N-acetylmuramyl-pentapeptide translocase. The peptide subunit of uridine diphosphate-N-actylmuramyl-pentapeptide (PMID 4208473).
  - Undecaprenyl phosphate + UDP-N-acetylmuramoyl-L-alanyl-D-glutamyl-L-lysine => UMP + Undecaprenyl-diphospho-N-acetylmuramoyl-L-alanyl-D-glutamyl-L-lysine; rate law Michaelis-Menten; pH 7.8, 25 °C; concentration(UDP-N-acetylmuramoyl-L-alanyl-D-glutamyl-L-lysine) 7.25e-05 to 0.001 M, Vmax 2.833e-12 mol/s, Km(UDP-N-acetylmuramoyl-L-alanyl-D-glutamyl-L-lysine) 0.0044 M